Gulbudak2019.1 - Heterogeneous viral strategies promote coexistence in virus-microbe systems (Lytic) (BioModels BIOMD0000000845)

Publication: PMID 30389532
Annotated as: GO:0019089

This is a mathematical model describing describing the population dynamics of microbes infected by lytic viruses.

Compartments: compartment (size 1) NCIT:C16551

Species
- S: initial 8.3e+08; NCIT:C14187
- I: initial 0; BTO:0000152
- V_L: initial 3.32e+07; NCIT:C14368

Reactions
1. Susceptible_Logistic_Growth: (nothing) => S
   rate = compartment * Function_for_Susceptible_Logistic_Growth(r, S, N, K)
   NCIT:C18081
2. Susceptible_Absorption_Virus: S + V_L => I
   rate = compartment * phi * S * V_L
   GO:0046718
3. Susceptible_Death: S => (nothing)
   rate = compartment * d * S
   GO:0008219
4. Infected_Death: I => (nothing)
   rate = compartment * d * I
   GO:0008219
5. Infected_Lysis: I => (nothing)
   rate = compartment * eta * I
   GO:0044659
6. Virus_Lytic_Release_From_Infected: (nothing) => V_L
   modifier: I (raises the rate)
   rate = compartment * Function_for_Virus_Lytic_Release_From_Infected(beta, eta, I)
   GO:0019076
7. Virus_Lytic_Decay: V_L => (nothing)
   rate = compartment * mu * V_L

Rules and equations
- d = 1 / 24
- phi = 0.55 * 10^(-9.5)
- N = S + I

Functions
- Function_for_Virus_Lytic_Release_From_Infected(beta, eta, I) = beta * eta * I
- Function_for_Susceptible_Logistic_Growth(r, S, N, K) = r * S * (1 - N / K)

Parameters
r = 0.339; K = 8.947e+08; beta = 20; eta = 1.5; mu = 0.0866; r_tilde = 0.2; phi_tilde = 2e-11; alpha = 0.1; d_tilde = 0.05